Causal activity model. Organism: Homo sapiens.

1. metalloendopeptidase activity, enabled by OMA1 [PMID 32132706, PMID 32132707]
   input: DELE1 [PMID 32132706, PMID 32132707]
   occurs in: mitochondrial intermembrane space [PMID 32132706, PMID 32132707]
   part of: cellular response to stress [PMID 32132706, PMID 32132707]
   small-molecule activator (+): CCCP
   directly positively regulates (+) step 2 (DELE1 protein serine/threonine kinase activator activity) [PMID 32132706, PMID 32132707]
2. protein serine/threonine kinase activator activity, enabled by DELE1 [PMID 32132706, PMID 32132707]
   input: EIF2AK1 [PMID 32132706, PMID 32132707]
   occurs in: cytosol [PMID 32132706, PMID 32132707]
   part of: HRI-mediated signaling (part of cellular response to stress) [PMID 32132706, PMID 32132707]
   directly positively regulates (+) step 3 (EIF2AK1 eukaryotic translation initiation factor 2alpha kinase activity) [PMID 32132706, PMID 32132707]
3. eukaryotic translation initiation factor 2alpha kinase activity, enabled by EIF2AK1 [PMID 32132706, PMID 32132707]
   input: EIF2S1 [PMID 32132706, PMID 32132707]
   occurs in: cytosol [PMID 32132706, PMID 32132707]
   part of: HRI-mediated signaling [PMID 32132706, PMID 32132707]
   directly negatively regulates (-) step 7 (EIF2S1 cap-dependent translation initiation factor activity) [PMID 32132706, PMID 32132707]
   directly positively regulates (+) step 4 (EIF2S1 IRES-mediated translation initiation factor activity) [PMID 32132706, PMID 32132707]
4. IRES-mediated translation initiation factor activity, enabled by EIF2S1 [PMID 16289705]
   input: ATF4 [PMID 32132706, PMID 32132707]; DDIT3 [PMID 32132706, PMID 32132707]
   occurs in: cytosol [GO_REF:0000024]
   part of: translational initiation (part of HRI-mediated signaling) [PMID 16289705]
   indirectly positively regulates (+) step 6 (ATF4 DNA-binding transcription factor activity) [PMID 16289705]; step 5 (DDIT3 DNA-binding transcription factor activity) [PMID 16289705]
5. DNA-binding transcription factor activity, enabled by DDIT3 [PMID 30639358]
   occurs in: nucleus [PMID 20829347]
   part of: HRI-mediated signaling [PMID 32132706, PMID 32132707]
6. DNA-binding transcription factor activity, enabled by ATF4 [PMID 11960987, PMID 15109498, PMID 23123191, PMID 32132707]
   occurs in: nucleus [PMID 23123191]
   part of: HRI-mediated signaling [PMID 32132706, PMID 32132707]
7. cap-dependent translation initiation factor activity, enabled by EIF2S1 [PMID 16289705]
   occurs in: cytosol [GO_REF:0000024]
   part of: translational initiation [PMID 16289705]

Gene products: ATF4, DDIT3, DELE1, EIF2AK1, EIF2S1, OMA1

Model: Activation of the integrated stress response via activation of EIF2AK1/HRI by DELE1 in response to mitochondrial stress (Human)